Htr1b (MGI:MGI:96274)
Organism: Mus musculus
Type: Gene Ontology causal activity model

Annotated activities:
- Htr1b has G protein-coupled serotonin receptor activity [direct assay: MGI:MGI:64075]
- Htr1b acts causally upstream of or within response to toxic substance [direct assay: MGI:MGI:64075]
- Htr1b acts causally upstream of or within adenylate cyclase-inhibiting G protein-coupled receptor signaling pathway [direct assay: MGI:MGI:64075]
- Htr1b acts causally upstream of or within bone remodeling [genetic interaction: PMID 19041748]